Enzyme: ADP-phosphoglycerate phosphatase
EC 3.1.3.28
Class: Hydrolases > Acting on ester bonds > Phosphoric-monoester hydrolases
Systematic name: 3-(ADP)-2-phosphoglycerate phosphohydrolase
Also called: adenosine diphosphate phosphoglycerate phosphatase

## Reaction
* 3-(ADP)-2-phosphoglycerate + H2O = 3-(ADP)-glycerate + phosphate

## Reactions in KEGG
* 3-(ADP)-2-phosphoglycerate + H2O <=> 3-(ADP)-glycerate + Orthophosphate (R03969)

## Substrates
* 3-(ADP)-2-phosphoglycerate; H2O

## Products
* 3-(ADP)-glycerate; phosphate

## Comment
* Also acts on 2,3-bisphosphoglycerate.

## History
* EC 3.1.3.28 created 1972

## References
* ZANCAN GT et al. ENZYMIC DEPHOSPHORYLATION OF ADENOSINE DIPHOSPHATE PHOSPHOGLYCERIC ACID. Biochim Biophys Acta 92:125-31 (1964) PMID:14243760
